MNXR174344: endo-beta-(1->6)-galactanase

Reaction: beta-D-Galp-(1->6)-D-Galp (MNXM43945) + beta-L-galactose (MNXM7129) = Galactans (MNXM737966) + H2O (WATER)
Not balanced or not checked.
EC numbers: 3.2.1.164 (galactan endo-1,6-beta-galactosidase)

The same reaction in each source database:
- ModelSEED rxn17943 (endo-beta-(1->6)-galactanase; 3.2.1.164-RXN.c; endo-1,6-beta-galactanase; galactan endo-1,6-beta-galactosidase): H2O + Galactans = (1,6)-beta-galactobiose + beta-L-galactose
